Heterotrimeric GTP-binding protein coupled receptor signaling pathway (through_G_alpha_s,_cholera_toxin,_adenylate_cyclase_and_cAMP) ( GPCR signaling (cholera toxin) ) (part 12 of 13)
Source: INOH, through Pathway Commons. Organism: Homo sapiens.
These relations were computed from reaction records, so a cited paper may support only one of the underlying steps. Where INOH names a whole class, such as kinases, every member is listed, tested or not.

Network:
Found in complexes with one another: FGF1, GRM5 [PMID 14734786].
Found in complexes with one another: FGF10, GRM5 [PMID 14734786].
Found in complexes with one another: FGF11, GRM5 [PMID 14734786].
Found in complexes with one another: FGF13, GRM5 [PMID 14734786].
Found in complexes with one another: FGF14, GRM5 [PMID 14734786].
Found in complexes with one another: FGF16, GRM5 [PMID 14734786].
Found in complexes with one another: FGF17, GRM5 [PMID 14734786].
Found in complexes with one another: FGF18, GRM5 [PMID 14734786].
Found in complexes with one another: FGF19, GRM5 [PMID 14734786].
Found in complexes with one another: FGF2, GRM5 [PMID 14734786].
Found in complexes with one another: FGF20, GRM5 [PMID 14734786].
Found in complexes with one another: FGF21, GRM5 [PMID 14734786].
Found in complexes with one another: FGF22, GRM5 [PMID 14734786].
Found in complexes with one another: FGF23, GRM5 [PMID 14734786].
Found in complexes with one another: FGF3, GRM5 [PMID 14734786].
Found in complexes with one another: FGF4, GRM5 [PMID 14734786].
Found in complexes with one another: FGF5, GRM5 [PMID 14734786].
Found in complexes with one another: FGF6, GRM5 [PMID 14734786].
Found in complexes with one another: FGF7, GRM5 [PMID 14734786].
Found in complexes with one another: FGF8, GRM5 [PMID 14734786].
Found in complexes with one another: FGF9, GRM5 [PMID 14734786].
Found in complexes with one another: FSHB, GRM5 [PMID 14734786].
Found in complexes with one another: GAL, GRM5 [PMID 14734786].
Found in complexes with one another: GAST, GRM5 [PMID 14734786].
Found in complexes with one another: GCG, GRM5 [PMID 14734786].
Found in complexes with one another: GDF10, GRM5 [PMID 14734786].
Found in complexes with one another: GDF11, GRM5 [PMID 14734786].
Found in complexes with one another: GDF2, GRM5 [PMID 14734786].
Found in complexes with one another: GDF3, GRM5 [PMID 14734786].
Found in complexes with one another: GDF5, GRM5 [PMID 14734786].
Found in complexes with one another: GDF6, GRM5 [PMID 14734786].
Found in complexes with one another: GDF7, GRM5 [PMID 14734786].
Found in complexes with one another: GDF9, GRM5 [PMID 14734786].
Found in complexes with one another: GDNF, GRM5 [PMID 14734786].
Found in complexes with one another: GH1, GRM5 [PMID 14734786].
Found in complexes with one another: GHRH, GRM5 [PMID 14734786].
Found in complexes with one another: GIP, GRM5 [PMID 14734786].
Found in complexes with one another: GNRH1, GRM5 [PMID 14734786].
Found in complexes with one another: GRM5, GRP [PMID 14734786].
Found in complexes with one another: GRM5, HBEGF [PMID 14734786].
Found in complexes with one another: GRM5, HGF [PMID 14734786].
Found in complexes with one another: GRM5, IFNA1 [PMID 14734786].
Found in complexes with one another: GRM5, IFNA10 [PMID 14734786].
Found in complexes with one another: GRM5, IFNA13 [PMID 14734786].
Found in complexes with one another: GRM5, IFNA14 [PMID 14734786].
Found in complexes with one another: GRM5, IFNA16 [PMID 14734786].
Found in complexes with one another: GRM5, IFNA17 [PMID 14734786].
Found in complexes with one another: GRM5, IFNA2 [PMID 14734786].
Found in complexes with one another: GRM5, IFNA21 [PMID 14734786].
Found in complexes with one another: GRM5, IFNA4 [PMID 14734786].
Found in complexes with one another: GRM5, IFNA5 [PMID 14734786].
Found in complexes with one another: GRM5, IFNA6 [PMID 14734786].
Found in complexes with one another: GRM5, IFNA7 [PMID 14734786].
Found in complexes with one another: GRM5, IFNA8 [PMID 14734786].
Found in complexes with one another: GRM5, IFNB1 [PMID 14734786].
Found in complexes with one another: GRM5, IFNG [PMID 14734786].
Found in complexes with one another: GRM5, IFNW1 [PMID 14734786].
Found in complexes with one another: GRM5, IGF1 [PMID 14734786].
Found in complexes with one another: GRM5, IGF2 [PMID 14734786].
Found in complexes with one another: GRM5, IHH [PMID 14734786].
Found in complexes with one another: GRM5, IL10 [PMID 14734786].
Found in complexes with one another: GRM5, IL11 [PMID 14734786].
Found in complexes with one another: GRM5, IL12A [PMID 14734786].
Found in complexes with one another: GRM5, IL12B [PMID 14734786].
Found in complexes with one another: GRM5, IL13 [PMID 14734786].
Found in complexes with one another: GRM5, IL15 [PMID 14734786].
Found in complexes with one another: GRM5, IL16 [PMID 14734786].
Found in complexes with one another: GRM5, IL17A [PMID 14734786].
Found in complexes with one another: GRM5, IL18 [PMID 14734786].
Found in complexes with one another: GRM5, IL1A [PMID 14734786].
Found in complexes with one another: GRM5, IL1B [PMID 14734786].
Found in complexes with one another: GRM5, IL3 [PMID 14734786].
Found in complexes with one another: GRM5, IL4 [PMID 14734786].
Found in complexes with one another: GRM5, IL5 [PMID 14734786].
Found in complexes with one another: GRM5, IL6 [PMID 14734786].
Found in complexes with one another: GRM5, IL7 [PMID 14734786].
Found in complexes with one another: GRM5, IL9 [PMID 14734786].
Found in complexes with one another: GRM5, INHA [PMID 14734786].
Found in complexes with one another: GRM5, INHBA [PMID 14734786].
Found in complexes with one another: GRM5, INHBB [PMID 14734786].
Found in complexes with one another: GRM5, INHBC [PMID 14734786].
Found in complexes with one another: GRM5, INHBE [PMID 14734786].
Found in complexes with one another: GRM5, INS [PMID 14734786].
Found in complexes with one another: GRM5, JAG1 [PMID 14734786].
Found in complexes with one another: GRM5, JAG2 [PMID 14734786].
Found in complexes with one another: GRM5, KITLG [PMID 14734786].
Found in complexes with one another: GRM5, KNG1 [PMID 14734786].
Found in complexes with one another: GRM5, LEP [PMID 14734786].
Found in complexes with one another: GRM5, LHB [PMID 14734786].
Found in complexes with one another: GRM5, LIF [PMID 14734786].
Found in complexes with one another: GRM5, LTA [PMID 14734786].
Found in complexes with one another: GRM5, MLN [PMID 14734786].
Found in complexes with one another: GRM5, MSTN [PMID 14734786].
Found in complexes with one another: GRM5, NDP [PMID 14734786].
Found in complexes with one another: GRM5, NGF [PMID 14734786].
Found in complexes with one another: GRM5, NODAL [PMID 14734786].
Found in complexes with one another: GRM5, NPPA [PMID 14734786].
Found in complexes with one another: GRM5, NPY [PMID 14734786].
Found in complexes with one another: GRM5, NRG1 [PMID 14734786].
Found in complexes with one another: GRM5, NRG2 [PMID 14734786].
Found in complexes with one another: GRM5, NRG3 [PMID 14734786].
Found in complexes with one another: GRM5, NRG4 [PMID 14734786].
Found in complexes with one another: GRM5, NTF3 [PMID 14734786].
Found in complexes with one another: GRM5, NTF4 [PMID 14734786].
Found in complexes with one another: GRM5, OXT [PMID 14734786].
Found in complexes with one another: GRM5, PDGFA [PMID 14734786].
Found in complexes with one another: GRM5, PDGFB [PMID 14734786].
Found in complexes with one another: GRM5, POMC [PMID 14734786].
Found in complexes with one another: GRM5, PPY [PMID 14734786].
Found in complexes with one another: GRM5, PRL [PMID 14734786].
Found in complexes with one another: GRM5, PRLH [PMID 14734786].
Found in complexes with one another: GRM5, PYY [PMID 14734786].
Found in complexes with one another: GRM5, SCT [PMID 14734786].
Found in complexes with one another: GRM5, SHH [PMID 14734786].
Found in complexes with one another: GRM5, SST [PMID 14734786].
Found in complexes with one another: GRM5, TAC1 [PMID 14734786].
Found in complexes with one another: GRM5, TAC3 [PMID 14734786].
Found in complexes with one another: GRM5, TGFA [PMID 14734786].
Found in complexes with one another: GRM5, TGFB1 [PMID 14734786].
Found in complexes with one another: GRM5, TGFB2 [PMID 14734786].
Found in complexes with one another: GRM5, TGFB3 [PMID 14734786].
Found in complexes with one another: GRM5, THPO [PMID 14734786].
Found in complexes with one another: GRM5, TNF [PMID 14734786].
Found in complexes with one another: GRM5, TNFSF10 [PMID 14734786].
Found in complexes with one another: GRM5, TRH [PMID 14734786].
Found in complexes with one another: GRM5, TSHB [PMID 14734786].
Found in complexes with one another: GRM5, TXLNA [PMID 14734786].
Found in complexes with one another: GRM5, VEGFA [PMID 14734786].
Found in complexes with one another: GRM5, VEGFB [PMID 14734786].
Found in complexes with one another: GRM5, VEGFC [PMID 14734786].
Found in complexes with one another: GRM5, VEGFD [PMID 14734786].
Found in complexes with one another: GRM5, VIP [PMID 14734786].
Found in complexes with one another: GRM5, WNT1 [PMID 14734786].
Found in complexes with one another: GRM5, WNT10A [PMID 14734786].
Found in complexes with one another: GRM5, WNT10B [PMID 14734786].
Found in complexes with one another: GRM5, WNT11 [PMID 14734786].
Found in complexes with one another: GRM5, WNT16 [PMID 14734786].
Found in complexes with one another: GRM5, WNT2 [PMID 14734786].
Found in complexes with one another: GRM5, WNT2B [PMID 14734786].
Found in complexes with one another: GRM5, WNT3 [PMID 14734786].
Found in complexes with one another: GRM5, WNT3A [PMID 14734786].
Found in complexes with one another: GRM5, WNT4 [PMID 14734786].
Found in complexes with one another: GRM5, WNT5A [PMID 14734786].
Found in complexes with one another: GRM5, WNT5B [PMID 14734786].
Found in complexes with one another: GRM5, WNT6 [PMID 14734786].
Found in complexes with one another: GRM5, WNT7A [PMID 14734786].
Found in complexes with one another: GRM5, WNT7B [PMID 14734786].
Found in complexes with one another: GRM5, WNT8A [PMID 14734786].
Found in complexes with one another: GRM5, WNT8B [PMID 14734786].
Found in complexes with one another: GRM5, WNT9A [PMID 14734786].
Found in complexes with one another: GRM5, WNT9B [PMID 14734786].
Found in complexes with one another: GNAS, GNB3, GNGT2, GRM6 [PMID 14734786].
Found in complexes with one another: GNB5, GRM6 [PMID 14734786].
Found in complexes with one another: AGT, GRM6 [PMID 14734786].
Found in complexes with one another: AREG, GRM6 [PMID 14734786].
Found in complexes with one another: AVP, GRM6 [PMID 14734786].
Found in complexes with one another: BDNF, GRM6 [PMID 14734786].
Found in complexes with one another: BMP10, GRM6 [PMID 14734786].
Found in complexes with one another: BMP15, GRM6 [PMID 14734786].
Found in complexes with one another: BMP2, GRM6 [PMID 14734786].
Found in complexes with one another: BMP3, GRM6 [PMID 14734786].
Found in complexes with one another: BMP4, GRM6 [PMID 14734786].
Found in complexes with one another: BMP5, GRM6 [PMID 14734786].
Found in complexes with one another: BMP6, GRM6 [PMID 14734786].
Found in complexes with one another: BMP7, GRM6 [PMID 14734786].
Found in complexes with one another: BMP8B, GRM6 [PMID 14734786].
Found in complexes with one another: BTC, GRM6 [PMID 14734786].
Found in complexes with one another: CALCA, GRM6 [PMID 14734786].
Found in complexes with one another: CALCB, GRM6 [PMID 14734786].
Found in complexes with one another: CCK, GRM6 [PMID 14734786].
Found in complexes with one another: CD40LG, GRM6 [PMID 14734786].
Found in complexes with one another: CD80, GRM6 [PMID 14734786].
Found in complexes with one another: CD86, GRM6 [PMID 14734786].
Found in complexes with one another: CGA, GRM6 [PMID 14734786].
Found in complexes with one another: CRH, GRM6 [PMID 14734786].
Found in complexes with one another: CSF2, GRM6 [PMID 14734786].
Found in complexes with one another: CSF3, GRM6 [PMID 14734786].
Found in complexes with one another: CXCL8, GRM6 [PMID 14734786].
Found in complexes with one another: DBI, GRM6 [PMID 14734786].
Found in complexes with one another: DHH, GRM6 [PMID 14734786].
Found in complexes with one another: DLL1, GRM6 [PMID 14734786].
Found in complexes with one another: DLL3, GRM6 [PMID 14734786].
Found in complexes with one another: DLL4, GRM6 [PMID 14734786].
Found in complexes with one another: EDN1, GRM6 [PMID 14734786].
Found in complexes with one another: EDN2, GRM6 [PMID 14734786].
Found in complexes with one another: EDN3, GRM6 [PMID 14734786].
Found in complexes with one another: EGF, GRM6 [PMID 14734786].
Found in complexes with one another: EPO, GRM6 [PMID 14734786].
Found in complexes with one another: EREG, GRM6 [PMID 14734786].
Found in complexes with one another: FASLG, GRM6 [PMID 14734786].
Found in complexes with one another: FGF1, GRM6 [PMID 14734786].
Found in complexes with one another: FGF10, GRM6 [PMID 14734786].
Found in complexes with one another: FGF11, GRM6 [PMID 14734786].
Found in complexes with one another: FGF13, GRM6 [PMID 14734786].
Found in complexes with one another: FGF14, GRM6 [PMID 14734786].
Found in complexes with one another: FGF16, GRM6 [PMID 14734786].
Found in complexes with one another: FGF17, GRM6 [PMID 14734786].
Found in complexes with one another: FGF18, GRM6 [PMID 14734786].
Found in complexes with one another: FGF19, GRM6 [PMID 14734786].
Found in complexes with one another: FGF2, GRM6 [PMID 14734786].
Found in complexes with one another: FGF20, GRM6 [PMID 14734786].
Found in complexes with one another: FGF21, GRM6 [PMID 14734786].
Found in complexes with one another: FGF22, GRM6 [PMID 14734786].
Found in complexes with one another: FGF23, GRM6 [PMID 14734786].
Found in complexes with one another: FGF3, GRM6 [PMID 14734786].
Found in complexes with one another: FGF4, GRM6 [PMID 14734786].
Found in complexes with one another: FGF5, GRM6 [PMID 14734786].
Found in complexes with one another: FGF6, GRM6 [PMID 14734786].
Found in complexes with one another: FGF7, GRM6 [PMID 14734786].
Found in complexes with one another: FGF8, GRM6 [PMID 14734786].
Found in complexes with one another: FGF9, GRM6 [PMID 14734786].
Found in complexes with one another: FSHB, GRM6 [PMID 14734786].
Found in complexes with one another: GAL, GRM6 [PMID 14734786].
Found in complexes with one another: GAST, GRM6 [PMID 14734786].
Found in complexes with one another: GCG, GRM6 [PMID 14734786].
Found in complexes with one another: GDF10, GRM6 [PMID 14734786].
Found in complexes with one another: GDF11, GRM6 [PMID 14734786].
Found in complexes with one another: GDF2, GRM6 [PMID 14734786].
Found in complexes with one another: GDF3, GRM6 [PMID 14734786].
Found in complexes with one another: GDF5, GRM6 [PMID 14734786].
Found in complexes with one another: GDF6, GRM6 [PMID 14734786].
Found in complexes with one another: GDF7, GRM6 [PMID 14734786].
Found in complexes with one another: GDF9, GRM6 [PMID 14734786].
Found in complexes with one another: GDNF, GRM6 [PMID 14734786].
Found in complexes with one another: GH1, GRM6 [PMID 14734786].
Found in complexes with one another: GHRH, GRM6 [PMID 14734786].
Found in complexes with one another: GIP, GRM6 [PMID 14734786].
Found in complexes with one another: GNRH1, GRM6 [PMID 14734786].
Found in complexes with one another: GRM6, GRP [PMID 14734786].
Found in complexes with one another: GRM6, HBEGF [PMID 14734786].
Found in complexes with one another: GRM6, HGF [PMID 14734786].
Found in complexes with one another: GRM6, IFNA1 [PMID 14734786].
Found in complexes with one another: GRM6, IFNA10 [PMID 14734786].
Found in complexes with one another: GRM6, IFNA13 [PMID 14734786].
Found in complexes with one another: GRM6, IFNA14 [PMID 14734786].
Found in complexes with one another: GRM6, IFNA16 [PMID 14734786].
Found in complexes with one another: GRM6, IFNA17 [PMID 14734786].
Found in complexes with one another: GRM6, IFNA2 [PMID 14734786].
Found in complexes with one another: GRM6, IFNA21 [PMID 14734786].
Found in complexes with one another: GRM6, IFNA4 [PMID 14734786].
Found in complexes with one another: GRM6, IFNA5 [PMID 14734786].
Found in complexes with one another: GRM6, IFNA6 [PMID 14734786].
Found in complexes with one another: GRM6, IFNA7 [PMID 14734786].
Found in complexes with one another: GRM6, IFNA8 [PMID 14734786].
Found in complexes with one another: GRM6, IFNB1 [PMID 14734786].
Found in complexes with one another: GRM6, IFNG [PMID 14734786].
Found in complexes with one another: GRM6, IFNW1 [PMID 14734786].
Found in complexes with one another: GRM6, IGF1 [PMID 14734786].
Found in complexes with one another: GRM6, IGF2 [PMID 14734786].
Found in complexes with one another: GRM6, IHH [PMID 14734786].
Found in complexes with one another: GRM6, IL10 [PMID 14734786].
Found in complexes with one another: GRM6, IL11 [PMID 14734786].
Found in complexes with one another: GRM6, IL12A [PMID 14734786].
Found in complexes with one another: GRM6, IL12B [PMID 14734786].
Found in complexes with one another: GRM6, IL13 [PMID 14734786].
Found in complexes with one another: GRM6, IL15 [PMID 14734786].
Found in complexes with one another: GRM6, IL16 [PMID 14734786].
Found in complexes with one another: GRM6, IL17A [PMID 14734786].
Found in complexes with one another: GRM6, IL18 [PMID 14734786].
Found in complexes with one another: GRM6, IL1A [PMID 14734786].
Found in complexes with one another: GRM6, IL1B [PMID 14734786].
Found in complexes with one another: GRM6, IL3 [PMID 14734786].
Found in complexes with one another: GRM6, IL4 [PMID 14734786].
Found in complexes with one another: GRM6, IL5 [PMID 14734786].
Found in complexes with one another: GRM6, IL6 [PMID 14734786].
Found in complexes with one another: GRM6, IL7 [PMID 14734786].
Found in complexes with one another: GRM6, IL9 [PMID 14734786].
Found in complexes with one another: GRM6, INHA [PMID 14734786].
Found in complexes with one another: GRM6, INHBA [PMID 14734786].
Found in complexes with one another: GRM6, INHBB [PMID 14734786].
Found in complexes with one another: GRM6, INHBC [PMID 14734786].
Found in complexes with one another: GRM6, INHBE [PMID 14734786].
Found in complexes with one another: GRM6, INS [PMID 14734786].
Found in complexes with one another: GRM6, JAG1 [PMID 14734786].
Found in complexes with one another: GRM6, JAG2 [PMID 14734786].
Found in complexes with one another: GRM6, KITLG [PMID 14734786].
Found in complexes with one another: GRM6, KNG1 [PMID 14734786].
Found in complexes with one another: GRM6, LEP [PMID 14734786].
Found in complexes with one another: GRM6, LHB [PMID 14734786].
Found in complexes with one another: GRM6, LIF [PMID 14734786].
Found in complexes with one another: GRM6, LTA [PMID 14734786].
Found in complexes with one another: GRM6, MLN [PMID 14734786].
Found in complexes with one another: GRM6, MSTN [PMID 14734786].
Found in complexes with one another: GRM6, NDP [PMID 14734786].
Found in complexes with one another: GRM6, NGF [PMID 14734786].
Found in complexes with one another: GRM6, NODAL [PMID 14734786].
Found in complexes with one another: GRM6, NPPA [PMID 14734786].
Found in complexes with one another: GRM6, NPY [PMID 14734786].
Found in complexes with one another: GRM6, NRG1 [PMID 14734786].
Found in complexes with one another: GRM6, NRG2 [PMID 14734786].
Found in complexes with one another: GRM6, NRG3 [PMID 14734786].
Found in complexes with one another: GRM6, NRG4 [PMID 14734786].
Found in complexes with one another: GRM6, NTF3 [PMID 14734786].
Found in complexes with one another: GRM6, NTF4 [PMID 14734786].
Found in complexes with one another: GRM6, OXT [PMID 14734786].
Found in complexes with one another: GRM6, PDGFA [PMID 14734786].
Found in complexes with one another: GRM6, PDGFB [PMID 14734786].
Found in complexes with one another: GRM6, POMC [PMID 14734786].
Found in complexes with one another: GRM6, PPY [PMID 14734786].
Found in complexes with one another: GRM6, PRL [PMID 14734786].
Found in complexes with one another: GRM6, PRLH [PMID 14734786].
Found in complexes with one another: GRM6, PYY [PMID 14734786].
Found in complexes with one another: GRM6, SCT [PMID 14734786].
Found in complexes with one another: GRM6, SHH [PMID 14734786].
Found in complexes with one another: GRM6, SST [PMID 14734786].
Found in complexes with one another: GRM6, TAC1 [PMID 14734786].
Found in complexes with one another: GRM6, TAC3 [PMID 14734786].
Found in complexes with one another: GRM6, TGFA [PMID 14734786].
Found in complexes with one another: GRM6, TGFB1 [PMID 14734786].
Found in complexes with one another: GRM6, TGFB2 [PMID 14734786].
Found in complexes with one another: GRM6, TGFB3 [PMID 14734786].
Found in complexes with one another: GRM6, THPO [PMID 14734786].
Found in complexes with one another: GRM6, TNF [PMID 14734786].
Found in complexes with one another: GRM6, TNFSF10 [PMID 14734786].
Found in complexes with one another: GRM6, TRH [PMID 14734786].
Found in complexes with one another: GRM6, TSHB [PMID 14734786].
Found in complexes with one another: GRM6, TXLNA [PMID 14734786].
Found in complexes with one another: GRM6, VEGFA [PMID 14734786].
Found in complexes with one another: GRM6, VEGFB [PMID 14734786].
Found in complexes with one another: GRM6, VEGFC [PMID 14734786].
Found in complexes with one another: GRM6, VEGFD [PMID 14734786].
Found in complexes with one another: GRM6, VIP [PMID 14734786].
Found in complexes with one another: GRM6, WNT1 [PMID 14734786].
Found in complexes with one another: GRM6, WNT10A [PMID 14734786].
Found in complexes with one another: GRM6, WNT10B [PMID 14734786].
Found in complexes with one another: GRM6, WNT11 [PMID 14734786].
Found in complexes with one another: GRM6, WNT16 [PMID 14734786].
Found in complexes with one another: GRM6, WNT2 [PMID 14734786].
Found in complexes with one another: GRM6, WNT2B [PMID 14734786].
Found in complexes with one another: GRM6, WNT3 [PMID 14734786].
Found in complexes with one another: GRM6, WNT3A [PMID 14734786].
Found in complexes with one another: GRM6, WNT4 [PMID 14734786].
Found in complexes with one another: GRM6, WNT5A [PMID 14734786].
Found in complexes with one another: GRM6, WNT5B [PMID 14734786].
Found in complexes with one another: GRM6, WNT6 [PMID 14734786].
Found in complexes with one another: GRM6, WNT7A [PMID 14734786].
Found in complexes with one another: GRM6, WNT7B [PMID 14734786].
Found in complexes with one another: GRM6, WNT8A [PMID 14734786].
Found in complexes with one another: GRM6, WNT8B [PMID 14734786].
Found in complexes with one another: GRM6, WNT9A [PMID 14734786].
Found in complexes with one another: GRM6, WNT9B [PMID 14734786].
Found in complexes with one another: GNAS, GNB3, GNGT2, GRM7 [PMID 14734786].
Found in complexes with one another: GNB5, GRM7 [PMID 14734786].
Found in complexes with one another: AGT, GRM7 [PMID 14734786].
Found in complexes with one another: AREG, GRM7 [PMID 14734786].
Found in complexes with one another: AVP, GRM7 [PMID 14734786].
Found in complexes with one another: BDNF, GRM7 [PMID 14734786].
Found in complexes with one another: BMP10, GRM7 [PMID 14734786].
Found in complexes with one another: BMP15, GRM7 [PMID 14734786].
Found in complexes with one another: BMP2, GRM7 [PMID 14734786].
Found in complexes with one another: BMP3, GRM7 [PMID 14734786].
Found in complexes with one another: BMP4, GRM7 [PMID 14734786].
Found in complexes with one another: BMP5, GRM7 [PMID 14734786].
Found in complexes with one another: BMP6, GRM7 [PMID 14734786].
Found in complexes with one another: BMP7, GRM7 [PMID 14734786].
Found in complexes with one another: BMP8B, GRM7 [PMID 14734786].
Found in complexes with one another: BTC, GRM7 [PMID 14734786].
Found in complexes with one another: CALCA, GRM7 [PMID 14734786].
Found in complexes with one another: CALCB, GRM7 [PMID 14734786].
Found in complexes with one another: CCK, GRM7 [PMID 14734786].
Found in complexes with one another: CD40LG, GRM7 [PMID 14734786].
Found in complexes with one another: CD80, GRM7 [PMID 14734786].
Found in complexes with one another: CD86, GRM7 [PMID 14734786].
Found in complexes with one another: CGA, GRM7 [PMID 14734786].
Found in complexes with one another: CRH, GRM7 [PMID 14734786].
Found in complexes with one another: CSF2, GRM7 [PMID 14734786].
Found in complexes with one another: CSF3, GRM7 [PMID 14734786].
Found in complexes with one another: CXCL8, GRM7 [PMID 14734786].
Found in complexes with one another: DBI, GRM7 [PMID 14734786].
Found in complexes with one another: DHH, GRM7 [PMID 14734786].
Found in complexes with one another: DLL1, GRM7 [PMID 14734786].
Found in complexes with one another: DLL3, GRM7 [PMID 14734786].
Found in complexes with one another: DLL4, GRM7 [PMID 14734786].
Found in complexes with one another: EDN1, GRM7 [PMID 14734786].
Found in complexes with one another: EDN2, GRM7 [PMID 14734786].
Found in complexes with one another: EDN3, GRM7 [PMID 14734786].
Found in complexes with one another: EGF, GRM7 [PMID 14734786].
Found in complexes with one another: EPO, GRM7 [PMID 14734786].
Found in complexes with one another: EREG, GRM7 [PMID 14734786].
Found in complexes with one another: FASLG, GRM7 [PMID 14734786].
Found in complexes with one another: FGF1, GRM7 [PMID 14734786].
Found in complexes with one another: FGF10, GRM7 [PMID 14734786].
Found in complexes with one another: FGF11, GRM7 [PMID 14734786].
Found in complexes with one another: FGF13, GRM7 [PMID 14734786].
Found in complexes with one another: FGF14, GRM7 [PMID 14734786].
Found in complexes with one another: FGF16, GRM7 [PMID 14734786].
Found in complexes with one another: FGF17, GRM7 [PMID 14734786].
Found in complexes with one another: FGF18, GRM7 [PMID 14734786].
Found in complexes with one another: FGF19, GRM7 [PMID 14734786].
Found in complexes with one another: FGF2, GRM7 [PMID 14734786].
Found in complexes with one another: FGF20, GRM7 [PMID 14734786].
Found in complexes with one another: FGF21, GRM7 [PMID 14734786].
Found in complexes with one another: FGF22, GRM7 [PMID 14734786].
Found in complexes with one another: FGF23, GRM7 [PMID 14734786].
Found in complexes with one another: FGF3, GRM7 [PMID 14734786].
Found in complexes with one another: FGF4, GRM7 [PMID 14734786].
Found in complexes with one another: FGF5, GRM7 [PMID 14734786].
Found in complexes with one another: FGF6, GRM7 [PMID 14734786].
Found in complexes with one another: FGF7, GRM7 [PMID 14734786].
Found in complexes with one another: FGF8, GRM7 [PMID 14734786].
Found in complexes with one another: FGF9, GRM7 [PMID 14734786].
Found in complexes with one another: FSHB, GRM7 [PMID 14734786].
Found in complexes with one another: GAL, GRM7 [PMID 14734786].
Found in complexes with one another: GAST, GRM7 [PMID 14734786].
Found in complexes with one another: GCG, GRM7 [PMID 14734786].
Found in complexes with one another: GDF10, GRM7 [PMID 14734786].
Found in complexes with one another: GDF11, GRM7 [PMID 14734786].
Found in complexes with one another: GDF2, GRM7 [PMID 14734786].
Found in complexes with one another: GDF3, GRM7 [PMID 14734786].
Found in complexes with one another: GDF5, GRM7 [PMID 14734786].
Found in complexes with one another: GDF6, GRM7 [PMID 14734786].
Found in complexes with one another: GDF7, GRM7 [PMID 14734786].
Found in complexes with one another: GDF9, GRM7 [PMID 14734786].
Found in complexes with one another: GDNF, GRM7 [PMID 14734786].
Found in complexes with one another: GH1, GRM7 [PMID 14734786].
Found in complexes with one another: GHRH, GRM7 [PMID 14734786].
Found in complexes with one another: GIP, GRM7 [PMID 14734786].
Found in complexes with one another: GNRH1, GRM7 [PMID 14734786].
Found in complexes with one another: GRM7, GRP [PMID 14734786].
Found in complexes with one another: GRM7, HBEGF [PMID 14734786].
Found in complexes with one another: GRM7, HGF [PMID 14734786].
Found in complexes with one another: GRM7, IFNA1 [PMID 14734786].
Found in complexes with one another: GRM7, IFNA10 [PMID 14734786].
Found in complexes with one another: GRM7, IFNA13 [PMID 14734786].
Found in complexes with one another: GRM7, IFNA14 [PMID 14734786].
Found in complexes with one another: GRM7, IFNA16 [PMID 14734786].
Found in complexes with one another: GRM7, IFNA17 [PMID 14734786].
Found in complexes with one another: GRM7, IFNA2 [PMID 14734786].
Found in complexes with one another: GRM7, IFNA21 [PMID 14734786].
Found in complexes with one another: GRM7, IFNA4 [PMID 14734786].
Found in complexes with one another: GRM7, IFNA5 [PMID 14734786].
Found in complexes with one another: GRM7, IFNA6 [PMID 14734786].
Found in complexes with one another: GRM7, IFNA7 [PMID 14734786].
Found in complexes with one another: GRM7, IFNA8 [PMID 14734786].
Found in complexes with one another: GRM7, IFNB1 [PMID 14734786].
Found in complexes with one another: GRM7, IFNG [PMID 14734786].
Found in complexes with one another: GRM7, IFNW1 [PMID 14734786].
Found in complexes with one another: GRM7, IGF1 [PMID 14734786].
Found in complexes with one another: GRM7, IGF2 [PMID 14734786].
Found in complexes with one another: GRM7, IHH [PMID 14734786].
Found in complexes with one another: GRM7, IL10 [PMID 14734786].
Found in complexes with one another: GRM7, IL11 [PMID 14734786].
Found in complexes with one another: GRM7, IL12A [PMID 14734786].
Found in complexes with one another: GRM7, IL12B [PMID 14734786].
Found in complexes with one another: GRM7, IL13 [PMID 14734786].
Found in complexes with one another: GRM7, IL15 [PMID 14734786].
Found in complexes with one another: GRM7, IL16 [PMID 14734786].
Found in complexes with one another: GRM7, IL17A [PMID 14734786].
Found in complexes with one another: GRM7, IL18 [PMID 14734786].
Found in complexes with one another: GRM7, IL1A [PMID 14734786].
Found in complexes with one another: GRM7, IL1B [PMID 14734786].
Found in complexes with one another: GRM7, IL3 [PMID 14734786].
Found in complexes with one another: GRM7, IL4 [PMID 14734786].
Found in complexes with one another: GRM7, IL5 [PMID 14734786].
Found in complexes with one another: GRM7, IL6 [PMID 14734786].
Found in complexes with one another: GRM7, IL7 [PMID 14734786].
Found in complexes with one another: GRM7, IL9 [PMID 14734786].